MGME1 (Homo sapiens): relations recorded in Comparative Toxicogenomics Database
Gene-to-gene relations here were derived automatically, often by joining two papers through a shared chemical. They need not mean that one gene acts on the other.

MGME1 has its state changed by OGA.
MGME1 is affected by Dasatinib [PMID 20579391]; FR900359 [PMID 37730182]; Resveratrol [PMID 23557933]; aflatoxin B1 [PMID 22100608]; all-trans-retinoic acid [PMID 33167477]; aristolochic acid A [PMID 33212167]; benzo[a]pyrene [PMID 20106945, 22316170]; benzo[a]pyrene diol epoxide I [PMID 26238291]; bisphenol A [PMID 33376534]; caffeine [PMID 35688186]; calcitriol [PMID 21592394]; cisplatin [PMID 27392435, 27594783]; copper(II) sulfate [PMID 19549813]; cyclosporin A [PMID 20106945, 25562108]; dicrotophos [PMID 28302478]; enzyme inhibitor [PMID 23301498]; ethyl methanesulfonate [PMID 23649840]; formaldehyde [PMID 23649840]; methyl methanesulfonate [PMID 23649840]; nickel atom [PMID 23195993]; nickel sulfate [PMID 22714537]; paracetamol [PMID 21420995, 22230336, 29067470, 33387578]; sodium arsenite [PMID 22714537]; temozolomide [PMID 31758290]; testosterone [PMID 21592394].